MNXR103120: 4'-Phosphopantothenate:L-cysteine ligase

Reaction: diphosphate (MNXM11) + H(+) (MNXM1) + AMP (MNXM728294) + N-[(R)-4-phosphopantothenoyl]-L-cysteine (MNXM730898) = ATP (MNXM3) + (R)-4'-phosphopantothenate (MNXM735771) + L-cysteine (MNXM738068)
Mass and charge balanced.
Compounds:
- diphosphate (MNXM11; chebi:33019), HO7P2, charge -3, SMILES [H]OP(=O)([O-])OP(=O)([O-])[O-]
- H(+) (MNXM1; mnx:PROTON), H, charge 1, SMILES [H+]
- AMP (MNXM728294; chebi:456215), C10H12N5O7P, charge -2, SMILES NC1=NC=NC2=C1N=CN2[C@@H]1O[C@H](COP(=O)([O-])[O-])[C@@H](O)[C@H]1O
- N-[(R)-4-phosphopantothenoyl]-L-cysteine (MNXM730898; chebi:59458), C12H20N2O9PS, charge -3, SMILES CC(C)(COP(=O)([O-])[O-])[C@@H](O)C(=O)NCCC(=O)N[C@@H](CS)C(=O)[O-]
- ATP (MNXM3; chebi:30616), C10H12N5O13P3, charge -4, SMILES NC1=NC=NC2=C1N=CN2[C@@H]1O[C@H](COP(=O)([O-])OP(=O)([O-])OP(=O)([O-])[O-])[C@@H](O)[C@H]1O
- (R)-4'-phosphopantothenate (MNXM735771; chebi:10986), C9H15NO8P, charge -3, SMILES CC(C)(COP(=O)([O-])[O-])[C@@H](O)C(=O)NCCC(=O)[O-]
- L-cysteine (MNXM738068; chebi:35235), C3H7NO2S, charge 0, SMILES [NH3+][C@@H](CS)C(=O)[O-]
EC numbers: 6.3.2; 6.3.2.5 (phosphopantothenate--cysteine ligase (CTP)); 6.3.2.51 (phosphopantothenate--cysteine ligase (ATP))

The same reaction in each source database:
- BiGG PPNCL3 (4'-Phosphopantothenate:L-cysteine ligase): N-((R)-4-Phosphopantothenoyl)-L-cysteine + AMP C10H12N5O7P + H+ + Diphosphate = D-4'-Phosphopantothenate + ATP C10H12N5O13P3 + L-Cysteine
- KEGG R04230 ((R)-4'-phosphopantothenate:L-cysteine ligase (ATP-utilizing)): ATP + D-4'-Phosphopantothenate + L-Cysteine <=> AMP + Diphosphate + (R)-4'-Phosphopantothenoyl-L-cysteine
- MetaCyc RXN66-555: (R)-4'-phosphopantothenate + L-cysteine + ATP => H+ + (R)-4'-phosphopantothenoyl-L-cysteine + diphosphate + AMP
- Rhea 25156: (R)-4'-phosphopantothenate + L-cysteine + ATP = N-[(R)-4-phosphopantothenoyl]-L-cysteine + AMP + diphosphate + H(+)
- ModelSEED rxn12512 ((R)-4'-Phosphopantothenate:L-cysteine ligase; R04230): ATP + L-Cysteine + 4-phosphopantothenate = PPi + AMP + 2 H+ + (R)-4'-Phosphopantothenoyl-L-cysteine
- VMH PPNCL3: ATP + L-cysteine + D-4-Phosphopantothenate => h + AMP + Diphosphate + N-((R)-4-Phosphopantothenoyl)-L-cysteine
